inorganic diphosphatase
EC 3.6.1.1
Class: Hydrolases > Acting on acid anhydrides > In phosphorus-containing anhydrides
Systematic name: diphosphate phosphohydrolase

Reaction
diphosphate + H2O = 2 phosphate

Reactions in KEGG
Diphosphate + H2O <=> 2 Orthophosphate (R00004)

Substrates
diphosphate; H2O

Products
phosphate

Pathways
Oxidative phosphorylation (map00190)

Comment
Specificity varies with the source and with the activating metal ion. The enzyme from some sources may be identical with EC 3.1.3.1 (alkaline phosphatase) or EC 3.1.3.9 (glucose-6-phosphatase). cf. EC 7.1.3.1, H+-exporting diphosphatase.

Orthologs
manganese-dependent inorganic pyrophosphatase (ppaC, K15986)
phospholysine phosphohistidine inorganic pyrophosphate phosphatase (LHPP, K11725): human LHPP
inorganic pyrophosphatase (ppa, K01507): human PPA2, PPA1; budding yeast IPP1, PPA2; Arabidopsis PPa1, PPa2, PPa3, PPa4, PPa5, PPa6; E. coli ppa
nucleosome-remodeling factor 38 kDa subunit (NURF38, K11726)
pyrophosphatase PpaX (ppaX, K06019)

History
EC 3.6.1.1 created 1961, modified 2000, modified 2018

References
Bailey K and Webb EC. Purification and properties of yeast pyrophosphatase. Biochem J 38:394-8 (1944) PMID:16747821
KUNITZ M. Crystalline inorganic pyrophosphatase isolated from baker's yeast. J Gen Physiol 35:423-50 (1952) PMID:14898026
RAFTER GW. Pyrophosphate metabolism in liver mitochondria. J Biol Chem 235:2475-7 (1960) PMID:14435825
